MNXR189094: Aspartate N-acetyltransferase, mitochondrial

Reaction: acetyl-CoA + L-aspartate = H(+) + N-acetyl-L-aspartate + CoA
Mass and charge balanced.
Compounds:
- acetyl-CoA (MNXM1104266; chebi:57288), C23H34N7O17P3S, charge -4, SMILES CC(=O)SCCNC(=O)CCNC(=O)[C@H](O)C(C)(C)COP(=O)([O-])OP(=O)([O-])OC[C@H]1O[C@@H](N2C=NC3=C2N=CN=C3N)[C@H](O)[C@@H]1OP(=O)([O-])[O-]
- L-aspartate (MNXM1364497; chebi:29991), C4H6NO4, charge -1, SMILES [NH3+][C@@H](CC(=O)[O-])C(=O)[O-]
- H(+) (MNXM1; mnx:PROTON), H, charge 1, SMILES [H+]
- N-acetyl-L-aspartate (MNXM2139; chebi:16953), C6H7NO5, charge -2, SMILES CC(=O)N[C@@H](CC(=O)[O-])C(=O)[O-]
- CoA (MNXM727276; chebi:57287), C21H32N7O16P3S, charge -4, SMILES CC(C)(COP(=O)([O-])OP(=O)([O-])OC[C@H]1O[C@@H](N2C=NC3=C2N=CN=C3N)[C@H](O)[C@@H]1OP(=O)([O-])[O-])[C@@H](O)C(=O)NCCC(=O)NCCS
EC numbers: 2.3.1.17 (aspartate N-acetyltransferase)

The same reaction in each source database:
- BiGG ASPNATm (Aspartate N-acetyltransferase, mitochondrial): Coenzyme A + H+ + N-Acetyl-L-aspartate = Acetyl-CoA + L-Aspartate
- KEGG R00487 (acetyl-CoA:L-aspartate N-acetyltransferase): Acetyl-CoA + L-Aspartate <=> CoA + N-Acetyl-L-aspartate
- MetaCyc ASPARTATE-N-ACETYLTRANSFERASE-RXN: L-aspartate + acetyl-CoA => N-acetyl-L-aspartate + coenzyme A + H+
- Rhea 14165: L-aspartate + acetyl-CoA = N-acetyl-L-aspartate + CoA + H(+)
- ModelSEED rxn00344 (Acetyl-CoA:L-aspartate N-acetyltransferase; L-aspartate N-acetyltransferase; R00487; acetyl-CoA:L-aspartate N-acetyltransferase; aspartate N-acetyltransferase; aspartate acetyltransferase): Acetyl-CoA + L-Aspartate = CoA + H+ + N-Acetyl-L-aspartate
- VMH ASPNATm: L-aspartate + Acetyl-CoA => h + Coenzyme A + N-acetyl-L-aspartate(2-)
